Relations of Homo sapiens ZNF891 in Comparative Toxicogenomics Database, through Pathway Commons
This database curates links between chemicals and genes. Its gene-to-gene pairs are inferred by rule, often only because both genes are linked to the same chemical, so the cited papers may not show a direct effect.

ZNF891 has its expression controlled by NOG [PMID 27188386].
ZNF891 is affected by 2-palmitoylglycerol [PMID 37199045]; Lactic Acid [PMID 30851411]; dorsomorphin [PMID 27188386]; ozone [PMID 35430440]; phenylmercury acetate [PMID 26272509, 27188386]; valproic acid [PMID 24935251].